BioModels MODEL7888000034: Vempati2007_MMP9_Regulation

Publication: PMID 17848556

This is the model described in the article:
A biochemical model of matrix metalloproteinase 9 activation and inhibition.
Vempati P, Karagiannis ED, Popel AS. J Biol Chem. 2007 Dec 28;282(52):37585-96. Pubmed ID: 17848556 , doi: 10.1074/jbc.M611500200 .
Abstract:
Matrix metalloproteinases (MMPs) are a class of extracellular and membrane-bound proteases involved in an array of physiological processes, including angiogenesis. We present a detailed computational model of MMP9 activation and inhibition. Our model is validated to existing biochemical experimental data. We determine kinetic rate constants for the processes of MMP9 activation by MMP3, MMP10, MMP13, and trypsin; inhibition by the tissue inhibitors of metalloproteinases (TIMPs) 1 and 2; and MMP9 deactivation. This computational approach allows us to investigate discrepancies in our understanding of the interaction of MMP9 with TIMP1. Specifically, we find that inhibition due to a single binding event cannot describe MMP9 inhibition by TIMP1. Temporally accurate biphasic inhibition requires either an additional isomerization step or a second lower affinity isoform of MMP9. We also theoretically characterize the MMP3/TIMP2/pro-MMP9 and MMP3/TIMP1/pro-MMP9 systems. We speculate that these systems differ significantly in their time scales of activation and inhibition such that MMP9 is able to temporarily overshoot its final equilibrium value in the latter. Our numerical simulations suggest that the ability of pro-MMP9 to complex TIMP1 increases this overshoot. In all, our analysis serves as a summary of existing kinetic data for MMP9 and a foundation for future models utilizing MMP9 or other MMPs under physiologically well defined microenvironments.
This model was taken from the CellML repository and automatically converted to SBML.
The original model is: Vempati, Karagiannis, Popel, 2007 version 1
The original CellML model was created and curated by:
Catherine May Lloyd
c.lloyd(at)auckland.ac.nz
The University of Auckland, Bioengineering Institute


Rules and equations
- d(pM9)/dt = -(v1 + v4 + v15 + v11)
- d(M3)/dt = v2 + v6 + v13 + v14 - (v1 + v3 + v5 + v10 + v12)
- d(M3_pM9)/dt = v1 - v2
- d(T1)/dt = -(v3 + v4 + v7)
- d(M3_T1)/dt = v3 + v9 - v11
- d(pM9_T1)/dt = v4 - (v5 + v10 + v17)
- d(M3_pM9_T1)/dt = v5 - v6
- d(M9_T1_star)/dt = v7 + v14 - v8
- d(M9)/dt = v2 + v9 + v16 - v7
- d(M9_T1)/dt = v8 + v18
- d(pM9_T1_M3)/dt = v10 + v11 - (v12 + v19)
- d(M3_pM9_T1_M3)/dt = v12 - v13
- d(M9_T1_M3)/dt = v13 + v20 - (v14 + v9)
- d(Tr)/dt = v16 + v18 + v20 - (v15 + v17 + v19)
- d(Tr_pM9)/dt = v15 - v16
- d(Tr_pM9_T1)/dt = v17 - v18
- d(Tr_pM9_T1_M3)/dt = v19 - v20
- v1 = kon_M3pM9 * M3 * pM9 - koff_M3pM9 * M3_pM9
- v2 = kact_M3pM9 * M3_pM9
- v3 = kon_M3T1 * M3 * T1 - koff_M3T1 * M3_T1
- v4 = kon_pM9T1 * pM9 * T1 - koff_pM9T1 * pM9_T1
- v5 = kon_M3pM9T1 * pM9_T1 * M3 - koff_M3pM9T1 * M3_pM9_T1
- v6 = kact_M3pM9T1 * M3_pM9_T1
- v7 = kon_M9T1_star * T1 * M9 - koff_M9T1_star * M9_T1_star
- v8 = kon_M9T1 * M9_T1_star - koff_M9T1 * M9_T1
- v9 = kon_M9_M3T1 * M9_T1_M3 - koff_M9_M3T1 * M9 * M3_T1
- v10 = kon_M3_pM9T1 * pM9_T1 * M3 - koff_M3_pM9T1 * pM9_T1_M3
- v11 = kon_pM9T1M3 * pM9 * M3_T1 - koff_pM9T1M3 * pM9_T1_M3
- v12 = kon_M3pM9T1M3 * M3 * pM9_T1_M3 - koff_M3pM9T1M3 * M3_pM9_T1_M3
- v13 = kact_M3pM9T1M3 * M3_pM9_T1_M3
- v14 = kact_M9T1M3 * M9_T1_M3
- v15 = kon_TrpM9 * Tr * pM9 - koff_TrpM9 * Tr_pM9
- v16 = kact_TrpM9 * Tr_pM9
- v17 = kon_TrpM9T1 * pM9_T1 * Tr - koff_TrpM9T1 * Tr_pM9_T1
- v18 = kact_TrpM9T1 * Tr_pM9_T1
- v19 = kon_TrpM9T1M3 * Tr * pM9_T1_M3 - koff_TrpM9T1M3 * Tr_pM9_T1_M3
- v20 = kact_TrpM9T1M3 * Tr_pM9_T1_M3

Parameters
pM9 = 3e-07 molar; M3 = 5e-08 molar; M3_pM9 = 0 molar; T1 = 3e-07 molar; M3_T1 = 0 molar; pM9_T1 = 0 molar; M3_pM9_T1 = 0 molar; M9_T1_star = 0 molar; M9 = 0 molar; M9_T1 = 0 molar; pM9_T1_M3 = 0 molar; M3_pM9_T1_M3 = 0 molar
M9_T1_M3 = 0 molar; Tr = 1e-07 molar; Tr_pM9 = 0 molar; Tr_pM9_T1 = 0 molar; Tr_pM9_T1_M3 = 0 molar; kon_pM9T1 = 34000 second order rate constant; koff_pM9T1 = 7.48e-05 first order rate constant; kon_pM9T1M3 = 34000 second order rate constant; koff_pM9T1M3 = 7.48e-05 first order rate constant; kon_M3pM9 = 10000 second order rate constant; koff_M3pM9 = 0.001 first order rate constant; kon_M3pM9T1 = 10000 second order rate constant
koff_M3pM9T1 = 0.001 first order rate constant; kon_M3pM9T1M3 = 10000 second order rate constant; koff_M3pM9T1M3 = 0.001 first order rate constant; kon_M3T1 = 1.9e+06 second order rate constant; koff_M3T1 = 0.000126 first order rate constant; kon_M9T1_star = 5.6e+06 second order rate constant; koff_M9T1_star = 1.6e-05 first order rate constant; kon_M9T1 = 0.00063 first order rate constant; koff_M9T1 = 0.00025 first order rate constant; kon_M3_pM9T1 = 1.9e+06 second order rate constant; koff_M3_pM9T1 = 0.000126 first order rate constant; kon_TrpM9 = 10000 second order rate constant
koff_TrpM9 = 0.007 first order rate constant; kon_TrpM9T1 = 10000 second order rate constant; koff_TrpM9T1 = 0.007 first order rate constant; kon_TrpM9T1M3 = 10000 second order rate constant; koff_TrpM9T1M3 = 0.007 first order rate constant; kon_M9_M3T1 = 7.48e-05 first order rate constant; koff_M9_M3T1 = 34000 second order rate constant; kact_M3pM9T1 = 0.00057 first order rate constant; kact_M3pM9T1M3 = 0.00057 first order rate constant; kact_M9T1M3 = 0.000126 first order rate constant; kact_TrpM9 = 0.002 first order rate constant; kact_TrpM9T1 = 0.0006 first order rate constant
kact_TrpM9T1M3 = 0.0006 first order rate constant; kact_M3pM9 = 0.0019 first order rate constant